Type: complex
Organism: Homo sapiens

Targets:
- [this complex] represses the expression of WT1 by transcriptional regulation. PMID 16631587

Regulator: PAX2/TLE4
Identifier: SIGNOR-C152
Members: PAX2, TLE4